MNXR113279: P1,P6-bis(5'-adenosyl)hexaphosphate nucleotidohydrolase (AMP-forming)

Reaction: 2 H(+) + adenosine 5'-pentaphosphate + AMP = P(1),P(6)-bis(5'-adenosyl) hexaphosphate + H2O
Mass and charge balanced.
Compounds:
- H(+) (MNXM1; mnx:PROTON), H, charge 1, SMILES [H+]
- adenosine 5'-pentaphosphate (MNXM3896; chebi:63813), C10H12N5O19P5, charge -6, SMILES NC1=NC=NC2=C1N=CN2[C@@H]1O[C@H](COP(=O)([O-])OP(=O)([O-])OP(=O)([O-])OP(=O)([O-])OP(=O)([O-])[O-])[C@@H](O)[C@H]1O
- AMP (MNXM728294; chebi:456215), C10H12N5O7P, charge -2, SMILES NC1=NC=NC2=C1N=CN2[C@@H]1O[C@H](COP(=O)([O-])[O-])[C@@H](O)[C@H]1O
- P(1),P(6)-bis(5'-adenosyl) hexaphosphate (MNXM2551; chebi:63740), C20H24N10O25P6, charge -6, SMILES NC1=NC=NC2=C1N=CN2[C@@H]1O[C@H](COP(=O)([O-])OP(=O)([O-])OP(=O)([O-])OP(=O)([O-])OP(=O)([O-])OP(=O)([O-])OC[C@H]2O[C@@H](N3C=NC4=C(N)N=CN=C43)[C@H](O)[C@@H]2O)[C@@H](O)[C@H]1O
- H2O (WATER; mnx:WATER), H2O, charge 0, SMILES [H]O[H]
EC numbers: 3.6.1.60 (diadenosine hexaphosphate hydrolase (AMP-forming))

The same reaction in each source database:
- KEGG R09881 (P1,P6-bis(5'-adenosyl)hexaphosphate nucleotidohydrolase (AMP-forming)): P1,P6-Bis(5'-adenosyl)hexaphosphate + H2O <=> Adenosine 5'-pentaphosphate + AMP
- MetaCyc RXN-10967: P1,P6-bis(5'-adenosyl) hexaphosphate + H2O => adenosine pentaphosphate + AMP + 2 H+
- Rhea 32047: P(1),P(6)-bis(5'-adenosyl) hexaphosphate + H2O = adenosine 5'-pentaphosphate + AMP + 2 H(+)
- ModelSEED rxn16719 (P1,P6-bis(5'-adenosyl)hexaphosphate nucleotidohydrolase (AMP-forming); R09881; diadenosine hexaphosphate hydrolase (AMP-forming)): H2O + P1,P6-Bis(5'-adenosyl)hexaphosphate = AMP + H+ + Adenosine 5'-pentaphosphate
